Ligand: 3-Methoxytyramine
Organism: Homo sapiens

Receptors in cell-cell communication lists:
1. TAAR1 (Trace amine-associated receptor 1): listed by MEBOCOST; metabolite receptor; PMID 22483291